Binding to voltage-gated sodium channel leads to Disruption of sodium channel gating kinetics
Key event relationship 2605, AOP-Wiki
Upstream event: Binding to voltage-gated sodium channel
Downstream event: Disruption of sodium channel gating kinetics

Taxa (evidence): Vertebrates (high), Invertebrates (high)
Life stages: All life stages (high)
Sex: Male (high), Female (high)

Part of:
- Binding to voltage gate sodium channels during development leads to cognitive impairment (AOP 442)

Description:
VGSCs are critical in generation and conduction of electrical signals in multiple excitable tissues. Various chemicals and agents can interfere with VGSC function through several mechanisms, leading to alterations of VGSC function. The type of alteration depends on how the compound interacts with the VGSC. Hydrophobic anesthetics may bind within the hydrophobic zone in the pore, blocking the channel in the closed state, while hydrophilic anesthetics may bind to the pore on an intracellular site blocking the channel in the inactivation phase. For the latter, high or low dissociation rates affect anesthetic potency in situations of high or low frequency firing, respectively. Other chemicals, like the antiepileptic carbamazepine or the amyotrophic lateral sclerosis-treatment drug riluzole, bind to the voltage sensors in the channels and thereby shift the voltage dependency of their open/closed configurations. In contrast, toxins like tetrodotoxin (TTX) bind to the extracellular regions of VGSCs, block the passage of ions and cannot be removed by either changing the membrane voltage or the gating of the channel (Eijkelkamp et al. 2012; Catterall 2007). The pyrethroid insecticides also bind to VGSCs but in a manner that slows both activation and deactivation of the gate and results in a more hyperpolarized membrane potential and in higher firing rates (Eijkelkamp et al., 2012; Trainer et al., 1997; O’Reilly et al., 2006; Meyer et al., 2008; Soderlund et al., 2002).

Weight of evidence:
This KER was originally created as part of an evidence-based AOP informed IATA for deltamethrin for developmental neurotoxicity hazard characterization. The IATA case study was developed to support human health risk assessment of deltamethrin pesticide active substance and as a proof-of-concept on the applicability of the data provided in the Developmental Neurotoxicity In vitro Battery to apply mechanistic understanding of toxicity pathways for regulatory decision making (DNT IVB OECD., 2023). Using systematic searches and expert knowledge the initial KER was updated by an EFSA Working Group.

Biological plausibility:
The biological plausibility for this KER is strong. It is a well-accepted fact that ion channels are integral membrane proteins that control the passage of various ions (Na+, K+, Ca2+, Cl−) across membranes in cells. The direction of ion transport through an open ion channel is governed by the electrochemical gradient for the particular ion species across the membrane in question. There is overwhelming evidence that binding of a chemical to a VGSC alters sodium channels kinetics. This is well supported by studies in which individual channel residues are mutated, and these mutations alter the ability of different chemicals to interact with the sodium channel to alter its gating kinetics (e.g. Vais et al., 2000; 2001). The stereospecific nature of effects of many different compounds on VGSC function further supports that specific binding leads to alterations in the kinetics of the channel (Soderlund 1985; Brown et al., 1988; Narahashi 1982).

Empirical evidence:
The empirical evidence for this KER is strong. A wide variety of natural-occurring toxins have been demonstrated to interact with VGSCs and alter function of the channel. These toxins include TTX, the poison in fugu (pufferfish); scorpion and sea anemone toxins, brevotoxins from dinoflagellates, ciguatoxins and some conotoxins from fish-hunting snails. VGSCs possess six or more distinct receptor sites on the VGSC protein, and binding to each of these sites has differential effects on channel kinetics. For example, TTX binds at site 1, irreversibly blocking the pore of the channel and preventing sodium from moving through the channel. Brevotoxin binds to site 5, enhancing activation and preventing inactivation of the channel. The binding of delta conotoxin to site 6 slows channel inactivation (Catterall et al. 2007).
Ample knowledge is also available for synthetic pyrethroid insecticides which bind to the sodium channel α-subunit altering the normal gating kinetics of VGSC. Initial studies attempting to label the specific binding site of pyrethroids were unsuccessful due to the extreme lipophilicity and the modest potency of pyrethroid radioligands. The subsequent development of more potent radioligands demonstrated high affinity saturable binding to sodium channels in the brain. However, the high lipophilicity of pyrethroids still limited the sensitivity of the assay and obscured the identification of the single binding site responsible for pyrethroid action (Soderlund et al., 2002; Trainer et al., 1997). Despite these limitations, there remains overwhelming evidence that binding of pyrethroids to VGSC alters sodium channel kinetics. Mutations in the VGSC in insects alter gating kinetics by decreasing the sensitivity of the channel to pyrethroids, and provide resistance to their toxicity (Vais et al., 2000; 2001). In addition, the effects of pyrethroids are stereospecific where some isomers can interact with and modify channel function while other isomers are unable to bind and have no effect on channel kinetics (Soderlund 1985; Brown et al., 1988; Narahashi 1982). These properties of this class of insecticides on VGSCs are well established in the literature and have been extensively reviewed (Soderlund et al. 2002).
Dose and temporal concordance
Dose-dependent actions of pyrethroids on VGSC kinetics are well documented in the peer-reviewed literature (see Song and Narahashi, 1996, Tabarean and Narahashi, 1998). On the other hand, temporal concordance for this KER is difficult to measure because of the rapidity (msec) with which chemical binding to the VGSC changes the conformation of the channel and its gating kinetics. However, from the detailed biological understanding of the KER binding needs to precede the change in conformation and gating kinetics. In addition, there is clear evidence that the binding to VGSC by some pyrethroids is dependent on states of the channel (e.g. open, closed, activated, deactivated). In such cases, modification of the channel kinetics is “use-dependent”, i.e., activation is increased with subsequent stimuli that result in channel opening (Wu et al., 2021; Tabarean and Narahashi, 2001). This characteristic of use-dependence is strong evidence that binding to the channel affects its gate properties.

Uncertainties and inconsistencies:
The fact that binding of chemicals to VGSCs results in altered sodium channel gate kinetics is well accepted and supported by abundant evidence. However, some minor uncertainties can be detected as reported below. Uncertainties in the overall knowledge remain; complete characterization of interactions of chemicals with all α isoforms of the channel, especially in mammals, as well as different subunit combinations have not been conducted, and differences likely exist based on different α and α/β subunit combinations. This is especially true for those channels that might be expressed during development, as the ontogeny of sodium channels is a complex process. Since brain development in both humans and rodents extends from early gestation well into the postnatal period it is not possible to state with certainty which isoform of the sodium channel’s α subunits is preferentially affected.

Known modulating factors:
Species differences are demonstrated for orthologous channels with a high degree of amino acid sequence conservation, which differ in both their functional properties and their sensitivities to pyrethroid insecticides, e.g. with human Nav1.3 channels being not only less sensitive than the rat Nav1.3 channels but also less sensitive than rat Nav1.2 channels (Sun et al., 2009)

Quantitative understanding:
There are currently no quantitative models that predict the relationship between these KEs.

Response-response relationship:
There are currently no quantitative models that predict the relationship between these KEs. However, it is possible to compute the population of VGSC that are affected by pyrethroid binding, and it has been estimated that less than 1% of the VGSC population (Narahashi et al., 1998) needs to be bound by pyrethroid to disrupt excitability in the neuron (KER2).
Chemicals may bind to VGSCs at various sites leading to different types of changes in the VGSC gate kinetics, and these changes also depend on the affinity of the chemicals to the binding sites (see section above, on KER description). Moreover, there are 9 different types of VGSCs including a complex ontology for the subunits. This complexity currently impedes the characterization of quantitative understanding.

Time scale:
The KER is active within milli-seconds and the upstream event occurs before the downstream event.

Feedback loops:
There are currently no known Feedforward/Feedback loops influencing this KER.

Taxonomic applicability:
Most of the evidence for this key event comes from work in rodent species (i.e., rat, mouse) and in vitro human test systems.

References:
Brown GB, Gaupp JE, Olsen RW. Pyrethroid insecticides: stereospecific allosteric interaction with the batrachotoxinin-A benzoate binding site of mammalian voltage-sensitive sodium channels. Mol Pharmacol. 1988 Jul;34(1):54-9.PMID: 2455860
Catterall WA, Cestèle S, Yarov-Yarovoy V, Frank HY, Konoki K and Scheuer T, 2007. Voltage-gated ion channels and gating modifier toxins. Toxicon, 49(2), 124–141. doi: 10.1016/j.toxicon.2006.09.022
Eijkelkamp N, Linley JE, Baker MD, Minett MS, Cregg R, Werdehausen R, Rugiero F, Wood JN. Neurological perspectives on voltage-gated sodium channels. Brain. 2012 Sep;135(Pt 9):2585-612.
Meyer DA, Carter JM, Johnstone AF and Shafer TJ, 2008. Pyrethroid modulation of spontaneous neuronal excitability and neurotransmission in hippocampal neurons in culture. Neurotoxicology, 29(2), 213–225. doi: 10.1016/j.neuro.2007.11.005.
Narahashi T, Aistrup GL, Lindstrom JM, Marszalec W, Nagata K, Wang F, Yeh JZ. Ion channel modulation as the basis for general anesthesia. Toxicol Lett. 1998 Nov 23;100-101:185-91. doi: 10.1016/s0378-4274(98)00184-2. PMID: 10049141.
Narahashi T. Cellular and molecular mechanisms of action of insecticides: neurophysiological approach. Neurobehav Toxicol Teratol. 1982 Nov-Dec;4(6):753-8.
O'Reilly AO, Khambay BP, Williamson MS, Field LM, Wallace BA and Davies TG, 2006. Modelling insecticide-binding sites in the voltage-gated sodium channel. Biochemical Journal, 396(2), 255–263.
Soderlund DM, Clark JM, Sheets LP, Mullin LS, Piccirillo VJ, Sargent D, … and Weiner ML, 2002. Mechanisms of pyrethroid neurotoxicity: implications for cumulative risk assessment. Toxicology, 171(1), 3–59. https://doi.org/10.1016/S0300–483X(01)00569–8
Soderlund DM.Neurotoxicology. Pyrethroid-receptor interactions: stereospecific binding and effects on sodium channels in mouse brain preparations. 1985 Summer;6(2):35-46.PMID: 2410831
Song JH, Narahashi T. Modulation of sodium channels of rat cerebellar Purkinje neurons by the pyrethroid tetramethrin. J Pharmacol Exp Ther. 1996 Apr;277(1):445-53.PMID: 8613953
Sun XQ, Xu C, Leclerc P, Benoît G, Giuliano F, Droupy S. Spinal neurons involved in the control of the seminal vesicles: a transsynaptic labeling study using pseudorabies virus in rats. Neuroscience. 2009 Jan 23;158(2):786-97.
Tabarean IV, Narahashi T. Kinetics of modulation of tetrodotoxin-sensitive and tetrodotoxin-resistant sodium channels by tetramethrin and deltamethrin. J Pharmacol Exp Ther. 2001 Dec;299(3):988-97.PMID: 11714887
Tabarean IV, Narahashi T. Potent modulation of tetrodotoxin-sensitive and tetrodotoxin-resistant sodium channels by the type II pyrethroid deltamethrin. J Pharmacol Exp Ther. 1998 Mar;284(3):958-65.
Trainer VL, McPhee JC, Boutelet-Bochan H, Baker C, Scheuer T, Babin D, … and Catterall WA, 1997. High affinity binding of pyrethroids to the α subunit of brain sodium channels. Molecular Pharmacology, 51(4), 651–657
Vais H, Atkinson S, Eldursi N, Devonshire AL, Williamson MS, Usherwood PN. A single amino acid change makes a rat neuronal sodium channel highly sensitive to pyrethroid insecticides. FEBS Lett. 2000 Mar 24;470(2):135-8.
Vais H, Williamson MS, Devonshire AL, Usherwood PN. The molecular interactions of pyrethroid insecticides with insect and mammalian sodium channels. Pest Manag Sci. 2001 Oct;57(10):877-88.
Wu G, Li Q, Liu X, Li-Byarlay H, He B.Pestic Biochem Physiol. Differential state-dependent effects of deltamethrin and tefluthrin on sodium channels in central neurons of Helicoverpa armigera. 2021 Jun;175:104836.